Enzyme: MAPK6 (mitogen-activated protein kinase 6)
Species: Homo sapiens
Database: iPTMnet

Substrates (phosphorylation sites) (3):
- MAPKAPK5 (MAPK activated protein kinase 5): T182 (neXtProt); T182 (UniProt); PMID 15577943, 19473979, 19690332
- MAPK6 (mitogen-activated protein kinase 6): S189 (HPRD); S189 (neXtProt); S189 (SIGNOR); PMID 11741894, 18669648, 19651622, 8621539
- NCOA3 (nuclear receptor coactivator 3): S857 (neXtProt); S857 (SIGNOR); PMID 22505454
